# CDK2AP1
Organism: Homo sapiens
Identifier: O14519
Protein name: Cyclin-dependent kinase 2-associated protein 1

Regulation collected from pathway and interaction resources:
- CDK2 (Cyclin-dependent kinase 2) acts on CDK2AP1 [HPRD, PhosphoPoint, SPIKE; PMID 10938106, 16189514]
- IKBKE (Inhibitor of nuclear factor kappa-B kinase subunit epsilon) acts on CDK2AP1 [PhosphoSite, SIGNOR, iPTMnet; PMID 22427660]
- Signalling regulators without a cited paper, each activates CDK2AP1: AKT1, NUAK1, STK17A, WEE1 [Wang]; CDK4, CDK5 [PhosphoNetworks, Wang]
- AR (Androgen receptor) induces transcription of CDK2AP1 [ExTRI, HTRIdb; PMID 19585490, 20610535]
- hsa-miR-21 targets the mRNA of CDK2AP1 [miRTarBase; PMID 21328460]
- Phosphorylation at Ser46 by IKBKE [PhosphoSite, SIGNOR; PMID 22427660]
- Binding partners, no direction known: CDK2AP2 [HPRD, Lit-BM-17, SPIKE; PMID 14985111, 16189514]; MRFAP1L1 [HINT, HuRI, IntAct; PMID 33961781, 21516116, 25416956, 32296183]

Intercellular roles and location: intracellular